# CHRM1
Organism: Homo sapiens
Protein name: Muscarinic acetylcholine receptor M1

Ligands in cell-cell communication lists:
1. GNAI2 (Guanine nucleotide-binding protein G(i) subunit alpha-2): listed by Baccin 2019 (via LIANA), CellTalkDB, EMBRACE (via LIANA), LIANA consensus, LRdb, OmniPath ligrecextra, Ramilowski 2015, iTALK; literature supported; PMID 8190105, 16189514
2. CHAT (Choline O-acetyltransferase): listed by HPMR (via LIANA), OmniPath ligrecextra, Pavlicev 2017
3. Acetylcholine: listed by MEBOCOST, MetaLinksDB; metabolite receptor; metabolite activation; metabolite binding; score 992; PMID 30157420
4. (±)-Tryptophan: listed by MetaLinksDB; metabolite binding; score 800
5. AGT (Angiotensinogen): listed by NicheNet v1; predicted
6. AVP (Vasopressin-neurophysin 2-copeptin): listed by NicheNet v1; predicted
7. Acetylcholine (made or released through CHAT): listed by CellPhoneDB v5; Signaling by Acetylcholine; ligand-receptor
8. Acetylcholine (made or released through SLC10A4+CHAT): listed by CellPhoneDB v5; Signaling by Choline acetyltransferase; ligand-receptor
9. Acetylcholine (made or released through SLC18A3+CHAT): listed by CellPhoneDB v5; Signaling by Choline acetyltransferase; ligand-receptor
10. Acetylcholine (made or released through SLC5A7+CHAT): listed by CellPhoneDB v5; Signaling by Choline acetyltransferase; ligand-receptor
11. Ach (made or released through CHAT+SLC18A3): listed by NeuronChatDB; Neurotransmitter
12. Amitriptyline: listed by MetaLinksDB; metabolite binding; score 972; metabolite inhibition
13. Amoxapine: listed by MetaLinksDB; metabolite binding; score 864; metabolite inhibition
14. Arecoline: listed by MetaLinksDB; metabolite binding; score 977; metabolite inhibition; metabolite activation
15. CCK (Cholecystokinin): listed by NicheNet v1; predicted
16. CHAT+SLC10A4: listed by OmniPath ligrecextra; PMID 25176177, 33674322
17. CHAT+SLC18A3: listed by OmniPath ligrecextra; PMID 25176177, 33674322
18. CHAT+SLC5A7: listed by OmniPath ligrecextra; PMID 25176177, 33674322
19. Chlorpromazine: listed by MetaLinksDB; metabolite binding; score 940
20. Cocaine: listed by MetaLinksDB; metabolite binding; score 814; metabolite inhibition
21. Desipramine: listed by MetaLinksDB; metabolite binding; score 940; metabolite inhibition
22. Doxepin: listed by MetaLinksDB; metabolite binding; score 800; metabolite inhibition
23. EDN1 (Endothelin-1): listed by NicheNet v1; predicted
24. EDN2 (Endothelin-2): listed by NicheNet v1; predicted
25. EDN3 (Endothelin-3): listed by NicheNet v1; predicted
26. F2 (Prothrombin): listed by NicheNet v1; predicted
27. GAST (Gastrin): listed by NicheNet v1; predicted
28. GCG (Pro-glucagon): listed by NicheNet v1; predicted
29. GHRL (Appetite-regulating hormone): listed by NicheNet v1; predicted
30. GNRH1 (Progonadoliberin-1): listed by NicheNet v1; predicted
31. GRP (Gastrin-releasing peptide): listed by NicheNet v1; predicted
32. Guanosine diphosphate: listed by MetaLinksDB; metabolite binding; score 900
33. HCRT (Hypocretin neuropeptide precursor): listed by NicheNet v1; predicted
34. Hypoxanthine: listed by MetaLinksDB; metabolite binding; score 563
35. L-Tryptophan: listed by MetaLinksDB; metabolite binding; score 800
36. Maprotiline: listed by MetaLinksDB; metabolite binding; score 871; metabolite inhibition
37. Meperidine: listed by MetaLinksDB; metabolite binding; score 800
38. NMB (Neuromedin-B): listed by NicheNet v1; predicted
39. NPFF (Pro-FMRFamide-related neuropeptide FF): listed by NicheNet v1; predicted
40. NTS (Neurotensin/neuromedin N): listed by NicheNet v1; predicted
41. Nortriptyline: listed by MetaLinksDB; metabolite binding; score 958; metabolite inhibition
42. OXT (Oxytocin-neurophysin 1 proprotein): listed by NicheNet v1; predicted
43. Orphenadrine: listed by MetaLinksDB; metabolite binding; score 783; metabolite inhibition
44. PMCH (Pro-MCH): listed by NicheNet v1; predicted
45. PROK1 (Prokineticin-1): listed by NicheNet v1; predicted
46. QRFP (Orexigenic neuropeptide QRFP): listed by NicheNet v1; predicted
47. SAA1 (Serum amyloid A-1 protein): listed by NicheNet v1; predicted
48. SLC10A4+SLC10A4+CHAT: listed by CellChatDB v2; Ach signalling; non-protein signaling; PMID 33674322, 25176177
49. SLC18A3+CHAT: listed by CellChatDB v2; Ach signalling; non-protein signaling; PMID 33674322, 25176177
50. SLC5A7+CHAT: listed by CellChatDB v2; Ach signalling; non-protein signaling; PMID 33674322, 25176177
51. SLURP2 (Secreted Ly-6/uPAR domain-containing protein 2): listed by ConnectomeDB2025; PMID 27485575
52. TRH (Pro-thyrotropin-releasing hormone): listed by NicheNet v1; predicted
53. UTS2 (Urotensin-2): listed by NicheNet v1; predicted
54. UTS2B (Urotensin-2B): listed by NicheNet v1; predicted
55. XCL1 (Lymphotactin): listed by NicheNet v1; predicted
56. XCL2 (Cytokine SCM-1 beta): listed by NicheNet v1; predicted